Organism: Homo sapiens
Source: DisGeNet, disease

Members (3):
ETFA, ETFB, ETFDH

Category: Glutaric Aciduria IIB